# NADH dehydrogenase (ubiquinone) 1 beta subcomplex subunit 11
KEGG ortholog K11351
Symbol: NDUFB11

Pathways
Oxidative phosphorylation (map00190)
Metabolic pathways (map01100)
Thermogenesis (map04714)
Retrograde endocannabinoid signaling (map04723)
Non-alcoholic fatty liver disease (map04932)
Alzheimer disease (map05010)
Parkinson disease (map05012)
Amyotrophic lateral sclerosis (map05014)
Huntington disease (map05016)
Prion disease (map05020)
Pathways of neurodegeneration - multiple diseases (map05022)
Chemical carcinogenesis - reactive oxygen species (map05208)
Diabetic cardiomyopathy (map05415)

Modules
NADH dehydrogenase (ubiquinone) 1 beta subcomplex (M00147)

Diseases
Mitochondrial complex I deficiency (H00473)
Microphthalmia with linear skin defects syndrome (H01904)

Genes in model organisms
Homo sapiens (human): NDUFB11
Mus musculus (house mouse): Ndufb11
Drosophila melanogaster (fruit fly): NP15.6
Caenorhabditis elegans (nematode): ndub-11
Rattus norvegicus (rat): Ndufb11
Danio rerio (zebrafish): ndufb11

Cross-references
TC: 3.D.1.6

References
Cui Y et al. Cloning and tissue expressional characterization of a full-length cDNA encoding human neuronal protein P17.3. Biochem Genet 37:175-85 (1999) doi:10.1023/A:1018734605214
